Curated chemical-gene interactions, Comparative Toxicogenomics Database (part 2 of 2)
Organism: Homo sapiens

- [the compound co-treated with tert-Butylhydroperoxide] results in increased expression of MXD1 mRNA (PMID 20847119)
- the compound inhibits the reaction [tert-Butylhydroperoxide results in increased expression of MXD1 mRNA] (PMID 20847119)
- [the compound co-treated with tert-Butylhydroperoxide] results in increased expression of NDRG1 mRNA (PMID 20847119)
- NFE2L2 protein promotes the reaction [the compound inhibits the reaction [1-Methyl-4-phenylpyridinium results in decreased expression of NQO1 mRNA]] (PMID 30965670)
- NFE2L2 protein promotes the reaction [the compound inhibits the reaction [1-Methyl-4-phenylpyridinium results in decreased expression of NQO1 protein]] (PMID 30965670)
- the compound inhibits the reaction [1-Methyl-4-phenylpyridinium results in increased expression of NFE2L2 mRNA] (PMID 30965670)
- the compound promotes the reaction [1-Methyl-4-phenylpyridinium results in increased expression of NFE2L2 mRNA] (PMID 30965670)
- the compound inhibits the reaction [TNF protein results in increased phosphorylation of NFKBIB protein] (PMID 17055343)
- the compound inhibits the reaction [Homocysteine results in increased methylation of NOS2 promoter] (PMID 17492134)
- bisphenol A diglycidyl ether inhibits the reaction [the compound results in increased expression of NPHS1 mRNA] (PMID 16687628)
- the compound promotes the reaction [PPARG protein binds to NPHS1 promoter] (PMID 16687628)
- the compound inhibits the reaction [1-Methyl-4-phenylpyridinium results in decreased expression of NQO1 mRNA] (PMID 30965670)
- the compound inhibits the reaction [1-Methyl-4-phenylpyridinium results in decreased expression of NQO1 protein] (PMID 30965670)
- the compound inhibits the reaction [1-Methyl-4-phenylpyridinium results in increased expression of NQO1 mRNA] (PMID 30965670)
- 22-hydroxycholesterol promotes the reaction [the compound results in increased expression of NR1H3 mRNA] (PMID 15381068)
- NR1H3 protein affects the reaction [the compound results in increased expression of PPARA mRNA] (PMID 19201410)
- NR1H3 protein affects the susceptibility to the compound (PMID 19201410)
- the compound promotes the reaction [PPARG protein results in increased expression of PCSK9 mRNA] (PMID 22593575)
- the compound inhibits the reaction [[PDGFB protein binds to PDGFB protein] which results in increased expression of RPS6KB1 protein] (PMID 26643070)
- the compound inhibits the reaction [[PDGFB protein binds to PDGFB protein] which results in increased expression of RPS6 protein] (PMID 26643070)
- PRKAA1 protein affects the reaction [the compound inhibits the reaction [[PDGFB protein binds to PDGFB protein] which results in increased expression of RPS6 protein]] (PMID 26643070)
- [Metformin co-treated with the compound] results in decreased expression of PIK3C3 mRNA (PMID 32589349)
- [Metformin co-treated with the compound] results in decreased expression of PIK3CA mRNA (PMID 32589349)
- [Metformin co-treated with the compound] results in decreased expression of PIK3CB mRNA (PMID 32589349)
- [Metformin co-treated with the compound] results in decreased expression of PIK3CG mRNA (PMID 32589349)
- [Metformin co-treated with the compound] results in decreased expression of PLD1 mRNA (PMID 32589349)
- the compound results in increased activity of [PPARA protein binds to RXRA protein] (PMID 11779144)
- the compound results in increased activity of [PPARD protein binds to RXRA protein] (PMID 11779144)
- Ethanol inhibits the reaction [the compound results in increased activity of PPARG protein] (PMID 17030193)
- GW 1929 inhibits the reaction [the compound results in increased expression of PPARG protein] (PMID 29734669)
- luzindole inhibits the reaction [the compound results in increased expression of PPARG protein] (PMID 29734669)
- Melatonin promotes the reaction [the compound results in increased expression of PPARG protein] (PMID 29734669)
- the compound binds to and results in increased activity of PPARG protein (PMID 15729575, 19036883, 20064974)
- the compound inhibits the reaction [1-Methyl-4-phenylpyridinium results in decreased expression of PPARG protein] (PMID 30965670)
- the compound inhibits the reaction [Arsenic Trioxide results in increased expression of and results in decreased phosphorylation of PPARG protein] (PMID 38781725)
- the compound inhibits the reaction [GW 1929 binds to PPARG protein] (PMID 31016361)
- the compound promotes the reaction [Melatonin results in increased expression of PPARG protein] (PMID 29734669)
- the compound results in increased activity of [PPARG protein alternative form binds to RXRA protein] (PMID 11779144)
- Ro 41-5253 inhibits the reaction [the compound results in increased activity of PPARG protein] (PMID 17290005)
- the compound inhibits the reaction [1-Methyl-4-phenylpyridinium results in decreased expression of PPARGC1A protein] (PMID 27366949)
- PRKAA1 protein affects the reaction [the compound results in increased phosphorylation of RPTOR protein] (PMID 26643070)
- [Metformin co-treated with the compound] results in decreased expression of PRKCA mRNA (PMID 32589349)
- GW 1929 inhibits the reaction [the compound results in increased expression of PRNP protein] (PMID 29734669)
- luzindole inhibits the reaction [the compound results in increased expression of PRNP protein] (PMID 29734669)
- Melatonin promotes the reaction [the compound results in increased expression of PRNP protein] (PMID 29734669)
- the compound promotes the reaction [Melatonin results in increased expression of PRNP protein] (PMID 29734669)
- PRNP protein promotes the reaction [Melatonin promotes the reaction [the compound inhibits the reaction [Indican results in decreased expression of RGN protein]]] (PMID 29734669)
- PRNP protein promotes the reaction [the compound promotes the reaction [Melatonin inhibits the reaction [Indican results in decreased expression of RGN protein]]] (PMID 29734669)
- the compound inhibits the reaction [tert-Butylhydroperoxide results in increased expression of RANBP2 mRNA] (PMID 20847119)
- the compound results in decreased phosphorylation of and results in decreased expression of RB1 protein (PMID 15729575)
- the compound inhibits the reaction [tert-Butylhydroperoxide results in increased expression of REEP3 mRNA] (PMID 20847119)
- Melatonin promotes the reaction [the compound inhibits the reaction [Indican results in decreased expression of RGN protein]] (PMID 29734669)
- the compound inhibits the reaction [Indican results in decreased expression of RGN protein] (PMID 29734669)
- the compound promotes the reaction [Melatonin inhibits the reaction [Indican results in decreased expression of RGN protein]] (PMID 29734669)
- [Metformin co-treated with the compound] results in decreased expression of RICTOR mRNA (PMID 32589349)
- the compound inhibits the reaction [tert-Butylhydroperoxide results in increased expression of RICTOR mRNA] (PMID 20847119)
- [the compound co-treated with tert-Butylhydroperoxide] results in decreased expression of RIOX1 mRNA (PMID 20847119)
- [Metformin co-treated with the compound] results in increased expression of RPS6KA2 mRNA (PMID 32589349)
- [Metformin co-treated with the compound] results in decreased expression of RPS6KA5 mRNA (PMID 32589349)
- [the compound co-treated with tert-Butylhydroperoxide] results in decreased expression of RPUSD2 mRNA (PMID 20847119)
- the compound inhibits the reaction [SLC22A2 protein results in increased uptake of 4-(4-dimethylaminostyryl)-1-methylpyridinium] (PMID 21599003)
- [the compound co-treated with tert-Butylhydroperoxide] results in increased expression of SLC2A14 mRNA (PMID 20847119)
- [the compound co-treated with tert-Butylhydroperoxide] results in increased expression of SLC2A3 mRNA (PMID 20847119)
- the compound inhibits the reaction [SLCO1B1 protein results in increased uptake of Atorvastatin] (PMID 23121773)
- the compound affects the reaction [SLCO1B3 protein results in increased uptake of Sulfobromophthalein] (PMID 23121773)
- the compound affects the reaction [SLCO2B1 protein results in increased uptake of Sulfobromophthalein] (PMID 23121773)
- the compound inhibits the reaction [tert-Butylhydroperoxide results in increased expression of SLTM mRNA] (PMID 20847119)
- [the compound co-treated with tert-Butylhydroperoxide] results in increased expression of ST3GAL1 mRNA (PMID 20847119)
- the compound inhibits the reaction [tert-Butylhydroperoxide results in increased expression of ST3GAL1 mRNA] (PMID 20847119)
- [Metformin co-treated with the compound] results in increased expression of TELO2 mRNA (PMID 32589349)
- [the compound co-treated with tert-Butylhydroperoxide] results in decreased expression of TMEM177 mRNA (PMID 20847119)
- the compound inhibits the reaction [Arsenic Trioxide results in increased expression of TRIB3 mRNA] (PMID 32929351)
- [Metformin co-treated with the compound] results in increased expression of ULK1 mRNA (PMID 32589349)
- [the compound co-treated with tert-Butylhydroperoxide] results in decreased expression of UMPS mRNA (PMID 20847119)
- [the compound co-treated with tert-Butylhydroperoxide] results in increased expression of VASN mRNA (PMID 20847119)
- the compound inhibits the reaction [tert-Butylhydroperoxide results in increased expression of VASN mRNA] (PMID 20847119)
- [the compound co-treated with tert-Butylhydroperoxide] results in increased expression of VEGFA mRNA (PMID 20847119)
- the compound inhibits the reaction [tert-Butylhydroperoxide results in increased expression of VEGFA mRNA] (PMID 20847119)
- the compound inhibits the reaction [tert-Butylhydroperoxide results in increased expression of ZC3H11A mRNA] (PMID 20847119)
- [the compound co-treated with tert-Butylhydroperoxide] results in increased expression of ZFP36 mRNA (PMID 20847119)
- the compound inhibits the reaction [tert-Butylhydroperoxide results in increased expression of ZNF117 mRNA] (PMID 20847119)
- the compound inhibits the reaction [tert-Butylhydroperoxide results in increased expression of ZNF681 mRNA] (PMID 20847119)

Effects on cell and tissue processes:
- the compound promotes the reaction [tert-Butylhydroperoxide results in increased apoptotic process], in Retinal Pigment Epithelium, Cell Line (PMID 20847119)
- the compound inhibits the reaction [[PDGFB protein binds to PDGFB protein] which results in increased cell population proliferation], in Aorta, Muscle, Smooth, Vascular, Cells, Cultured (PMID 26643070)
- [the compound co-treated with Metformin] results in decreased cellular metabolic process, in Thyroid Gland, Cell Line, Tumor (PMID 32589349)
- the compound results in decreased cellular metabolic process, in Thyroid Gland, Cell Line, Tumor (PMID 32589349)
- the compound inhibits the reaction [[PDGFB protein binds to PDGFB protein] which results in increased DNA biosynthetic process], in Aorta, Muscle, Smooth, Vascular, Cells, Cultured (PMID 26643070)
- the compound promotes the reaction [1-Methyl-4-phenylpyridinium results in increased glutathione metabolic process], in Neural Stem Cells, Cell Line, Tumor (PMID 30965670)
- the compound promotes the reaction [[1-Methyl-4-phenylpyridinium results in increased glutathione metabolic process] which results in increased abundance of Glutathione], in Neural Stem Cells, Cell Line, Tumor (PMID 30965670)
- the compound inhibits the reaction [[1-Methyl-4-phenylpyridinium results in increased positive regulation of transferase activity] which results in increased glutathione transferase activity], in Neural Stem Cells, Cell Line, Tumor (PMID 30965670)
- the compound promotes the reaction [[Dexamethasone co-treated with 1-Methyl-3-isobutylxanthine co-treated with INS protein] results in increased lipid droplet formation], in Bone Marrow, Mesenchymal Stem Cells, Cells, Cultured (PMID 31016361, 34864131)
- the compound promotes the reaction [[Glucose co-treated with Dexamethasone co-treated with 1-Methyl-3-isobutylxanthine co-treated with INS1 protein] results in increased lipid droplet formation], in Bone Marrow, Mesenchymal Stem Cells, Cells, Cultured (PMID 32407875)
- the compound inhibits the reaction [[[osteum co-treated with Palmitic Acid co-treated with Glucose co-treated with INS protein co-treated with TNF protein co-treated with IL1B protein co-treated with TNF protein] affects lipid metabolic process] which results in increased abundance of Lipids], in Hep G2 Cells, Intracellular Space (PMID 32613381)
- the compound inhibits the reaction [[[osteum co-treated with Palmitic Acid co-treated with Glucose co-treated with INS protein co-treated with TNF protein co-treated with IL1B protein co-treated with TNF protein] affects lipid metabolic process] which results in increased abundance of Lipids], in Hepatocytes, Cells, Cultured, Intracellular Space (PMID 32613381)
- the compound inhibits the reaction [[[osteum co-treated with Palmitic Acid co-treated with Glucose co-treated with INS protein co-treated with TNF protein co-treated with IL1B protein co-treated with TNF protein] affects lipid metabolic process] which results in increased abundance of Lipids], in Foreskin, Stem Cells, Hepatocytes, Cells, Cultured, Intracellular Space (PMID 32613381)
- [the compound co-treated with Glucose deficiency co-treated with Galactose] results in decreased mitochondrial ATP synthesis coupled electron transport, in Hep G2 Cells (PMID 25746382)
- Melatonin promotes the reaction [the compound inhibits the reaction [Indican results in increased negative regulation of cell population proliferation]], in Mesenchymal Stem Cells, Cells, Cultured (PMID 29734669)
- the compound inhibits the reaction [1-Methyl-4-phenylpyridinium results in increased negative regulation of cell population proliferation], in Neural Stem Cells, Cell Line, Tumor (PMID 30965670)
- the compound inhibits the reaction [Indican results in increased negative regulation of cell population proliferation], in Mesenchymal Stem Cells, Cells, Cultured (PMID 29734669)
- the compound promotes the reaction [Melatonin inhibits the reaction [Indican results in increased negative regulation of cell population proliferation]], in Mesenchymal Stem Cells, Cells, Cultured (PMID 29734669)
- PRNP protein promotes the reaction [Melatonin promotes the reaction [the compound inhibits the reaction [Indican results in increased negative regulation of cell population proliferation]]], in Mesenchymal Stem Cells, Cells, Cultured (PMID 29734669)
- PRNP protein promotes the reaction [the compound promotes the reaction [Melatonin inhibits the reaction [Indican results in increased negative regulation of cell population proliferation]]], in Mesenchymal Stem Cells, Cells, Cultured (PMID 29734669)
- the compound inhibits the reaction [1-Methyl-4-phenylpyridinium results in increased negative regulation of mitochondrial membrane potential], in Neural Stem Cells, Cell Line, Tumor (PMID 30965670)
- the compound inhibits the reaction [1-Methyl-4-phenylpyridinium results in increased negative regulation of protein localization to nucleus], in Neural Stem Cells, Cell Line, Tumor (PMID 30965670)
- the compound inhibits the reaction [[1-Methyl-4-phenylpyridinium results in increased negative regulation of protein localization to nucleus] which affects the localization of NFE2L2 protein], in Neural Stem Cells, Cell Line, Tumor (PMID 30965670)
- GW 6471 inhibits the reaction [the compound inhibits the reaction [1-Methyl-4-phenylpyridinium results in increased positive regulation of cell death]], in Neural Stem Cells, Cell Line, Tumor (PMID 27366949)
- the compound inhibits the reaction [1-Methyl-4-phenylpyridinium results in increased positive regulation of cell death], in Neural Stem Cells, Cell Line, Tumor (PMID 27366949)
- the compound results in increased positive regulation of cell population proliferation, in Mesenchymal Stem Cells, Cells, Cultured (PMID 29734669)
- [Melatonin results in increased susceptibility to the compound] inhibits the reaction [Indican results in increased positive regulation of cellular senescence], in Mesenchymal Stem Cells, Cells, Cultured (PMID 29734669)
- the compound promotes the reaction [Melatonin inhibits the reaction [Indican results in increased positive regulation of cellular senescence]], in Mesenchymal Stem Cells, Cells, Cultured (PMID 29734669)
- PRNP protein promotes the reaction [[Melatonin results in increased susceptibility to the compound] inhibits the reaction [Indican results in increased positive regulation of cellular senescence]], in Mesenchymal Stem Cells, Cells, Cultured (PMID 29734669)
- PRNP protein promotes the reaction [the compound promotes the reaction [Melatonin inhibits the reaction [Indican results in increased positive regulation of cellular senescence]]], in Mesenchymal Stem Cells, Cells, Cultured (PMID 29734669)
- [Dexamethasone co-treated with INS protein co-treated with the compound] results in increased positive regulation of fat cell differentiation, in Adipocytes, Multipotent Stem Cells, Cell Line (PMID 17290005)
- the compound promotes the reaction [Tretinoin results in increased positive regulation of myeloid leukocyte differentiation], in Myeloid Progenitor Cells, Tumor Cells, Cultured (PMID 32929351)
- the compound inhibits the reaction [1-Methyl-4-phenylpyridinium results in increased positive regulation of reactive oxygen species biosynthetic process], in Neural Stem Cells, Cell Line, Tumor (PMID 27366949, 30965670)
- the compound inhibits the reaction [1-Methyl-4-phenylpyridinium results in increased positive regulation of transferase activity], in Neural Stem Cells, Cell Line, Tumor (PMID 30965670)
- the compound affects regulation of ATP metabolic process, in Hep G2 Cells (PMID 25746382)
- [the compound affects regulation of ATP metabolic process] which results in increased abundance of Adenosine Triphosphate, in Hep G2 Cells (PMID 25746382)
- the compound results in increased regulation of cardiac muscle contraction, in Heart Ventricles (PMID 23555749)
- the compound inhibits the reaction [[PDGFB protein binds to PDGFB protein] which results in increased translation], in Aorta, Muscle, Smooth, Vascular, Cells, Cultured (PMID 26643070)

Compound: Pioglitazone (MeSH D000077205)
